MNXR192784: reaction in the MetaNetX namespace

Reaction: Reduced acceptor + 2-oxoglutarate + L-arginine = D-nopaline + Acceptor + H2O
Not balanced or not checked.
Compounds:
- Reduced acceptor (MNXM1102419; keggC:C00030)
- 2-oxoglutarate (MNXM1368744; chebi:16810), C5H4O5, charge -2, SMILES O=C([O-])CCC(=O)C(=O)[O-]
- L-arginine (MNXM739527; chebi:32682), C6H15N4O2, charge 1, SMILES NC(=[NH2+])NCCC[C@H]([NH3+])C(=O)[O-]
- D-nopaline (MNXM3248; chebi:58074), C11H19N4O6, charge -1, SMILES NC(=[NH2+])NCCC[C@H]([NH2+][C@H](CCC(=O)[O-])C(=O)[O-])C(=O)[O-]
- Acceptor (MNXM8975; keggC:C00028)
- H2O (WATER; mnx:WATER), H2O, charge 0, SMILES [H]O[H]

The same reaction in each source database:
- KEGG R12706: Nopaline + H2O + Acceptor <=> L-Arginine + 2-Oxoglutarate + Reduced acceptor
